a malonyl-[BryP acyl-carrier protein] (cpd48814) in ModelSEED biochemistry

formula C17H27N3O11PR2S, charge -1; SMILES *[NH2+][C@@H](COP(=O)([O-])OCC(C)(C)[C@@H](O)C(=O)NCCC(=O)NCCSC(=O)CC(=O)[O-])C(*)=O

MetaCyc Malonyl-BryP-ACP

Consumed in:
- 2 NADPH + 5 H+ + a D-lactyl-[BryA polyketide synthase] + 3 a malonyl-[BryP acyl-carrier protein] <=> 2 NADP + 3 CO2 + 3 a holo [BryP acyl-carrier protein] + a (5R,7R,8R)-5,7,8-trihydroxy-3-oxononanoyl-[BryA polyketide synthase] (rxn57375)
- 2 NADPH + 3 H+ + a holo [BryD polyketide synthase] + a malonyl-[BryP acyl-carrier protein] + a 5-hydroxy-8-[(4Z)-4-(2-methoxy-2-oxoethylidene)-6-[(1E,6E)-8-methoxy-3,3-dimethyl-4,8-dioxo-6-[(2S,4R,5R)-2,4,5-trihydroxyhexyl]octa-1,6-dien-1-yl]oxan-2-yl]-6,6-dimethyl-3,7-dioxooctanoyl-[BryC PKS] <=> 2 NADP + CO2 + a holo [BryC polyketide synthase] + a holo [BryP acyl-carrier protein] (rxn57428)
- NADPH + 2 H+ + a holo [BryC polyketide synthase] + a (3E,6E,11E,13S,15R,16R)-5,13,15,16-tetrahydroxy-3,11-di(2-methoxy-2-oxoethylidene)-8,8-dimethyl-9-oxoheptadec-2,6-dienoyl-[BryB polyketide synthase] + a malonyl-[BryP acyl-carrier protein] <=> H2O + NADP + CO2 + a holo [BryB polyketide synthase] + a holo [BryP acyl-carrier protein] (rxn57487)
- 2 S-Adenosyl-L-methionine + a malonyl-[BryP acyl-carrier protein] + a (2E,5Z,7S,8E,13E,15S,17R,18R)-7,15,17,18-tetrahydroxy-5,13-bis(2-methoxy-2-oxoethylidene)-10,10-dimethyl-11-oxononadeca-2,8-dienoyl-[BryC PKS] <=> CO2 + 2 S-Adenosyl-homocysteine + H+ + a holo [BryP acyl-carrier protein] + a 4-[(4Z)-4-(2-methoxy-2-oxoethylidene)-6-[(1E,6E)-8-methoxy-3,3-dimethyl-4,8-dioxo-6-[(2S,4R,5R)-2,4,5-trihydroxyhexyl]octa-1,6-dien-1-yl]oxan-2-yl]-2,2-dimethyl-3-oxobutanoyl-[BryC PKS] (rxn57765)
- 2 NADPH + 2 S-Adenosyl-L-methionine + 4 H+ + a (3E,5S,7R,8R)-5,7,8-trihydroxy-3-(2-methoxy-2-oxoethylidene)nonanoyl-[BryA polyketide synthase] + a holo [BryB polyketide synthase] + 4 a malonyl-[BryP acyl-carrier protein] <=> H2O + 2 NADP + 4 CO2 + 2 S-Adenosyl-homocysteine + a holo [BryA polyketide synthase] + 4 a holo [BryP acyl-carrier protein] (rxn57880)
- NADPH + 3 H+ + 2 a malonyl-[BryP acyl-carrier protein] + a 4-[(4Z)-4-(2-methoxy-2-oxoethylidene)-6-[(1E,6E)-8-methoxy-3,3-dimethyl-4,8-dioxo-6-[(2S,4R,5R)-2,4,5-trihydroxyhexyl]octa-1,6-dien-1-yl]oxan-2-yl]-2,2-dimethyl-3-oxobutanoyl-[BryC PKS] <=> NADP + 2 CO2 + 2 a holo [BryP acyl-carrier protein] + a 5-hydroxy-8-[(4Z)-4-(2-methoxy-2-oxoethylidene)-6-[(1E,6E)-8-methoxy-3,3-dimethyl-4,8-dioxo-6-[(2S,4R,5R)-2,4,5-trihydroxyhexyl]octa-1,6-dien-1-yl]oxan-2-yl]-6,6-dimethyl-3,7-dioxooctanoyl-[BryC PKS] (rxn58049)